Reaction: 1-Butanol + PQQ <-> Butanal + PQQH2 (SABIO-RK)

Methylacidiphilum fumariolicum: alcohol dehydrogenase (cytochrome c) (EC 1.1.2.8), xoxF (I0JWN7). Source: Rare earth metals are essential for methanotrophic life in volcanic mudpots (PMID 24034209).
  - 1-Butanol + PQQ => Butanal + PQQH2; rate law Michaelis-Menten; pH 7, 40 °C; Km(1-Butanol) 6e-06 M, concentration(1-Butanol) 0 to 9e-05 M